MNXR181819: aldehyde dehydrogenase [NAD(P)+]

Reaction: decanoate (MNXM1043) + NADPH (MNXM738702) = NADP(+) (MNXM5) + (S)-(-)-citronellal (MNXM6560) + H2O (WATER)
Not balanced or not checked.
EC numbers: 1.2.1.5 (aldehyde dehydrogenase [NAD(P)(+)])

The same reaction in each source database:
- ModelSEED rxn36503 (aldehyde dehydrogenase [NAD(P)+]; ALDEHYDE-DEHYDROGENASE-NADORNOP+-RXN.c.metaexp.CPD-3617_CPD-7986_NADP_NADPH; ALDH; aldehyde:NAD(P)+ oxidoreductase): H2O + NADP + (S)-(-)-Citronellal = NADPH + Decanoate
